Venlafaxine Hydrochloride
Homo sapiens, Comparative Toxicogenomics Database, MeSH D000069470

Venlafaxine Hydrochloride results in increased expression of mRNA:
- ANKRD55, ARHGAP10, BRINP3, DMAC1, FMNL1, LIPG, NASP, RCC1, RING1, SALL1, SYT4 (PMID 16341940)
- ABCB1, ABCC1 (PMID 17191263)

Venlafaxine Hydrochloride results in decreased expression of mRNA:
- ACP5, KLK10, LARGE1, LMO7, MVP, NSUN2, PREX2, TCF12, TRIM13, UBE2Q1 (PMID 16341940)

Venlafaxine Hydrochloride results in decreased activity of protein:
- CYP17A1 (PMID 29100959)
- CYP2D6 (PMID 15632378)
- KCNH2 (PMID 21158687)

Venlafaxine Hydrochloride results in increased expression of protein:
- PRL (PMID 17606668)

Interactions in context:
- Venlafaxine Hydrochloride inhibits the reaction [CYP17A1 protein results in increased hydroxylation of Pregnenolone] (PMID 29100959)
- Venlafaxine Hydrochloride inhibits the reaction [[CYP17A1 protein results in increased hydroxylation of Pregnenolone] which results in increased chemical synthesis of 17-alpha-Hydroxypregnenolone] (PMID 29100959)
- Venlafaxine Hydrochloride inhibits the reaction [CYP17A1 protein results in increased hydroxylation of Progesterone] (PMID 29100959)
- Venlafaxine Hydrochloride inhibits the reaction [[CYP17A1 protein results in increased hydroxylation of Progesterone] which results in increased chemical synthesis of 17-alpha-Hydroxyprogesterone] (PMID 29100959)
- Venlafaxine Hydrochloride inhibits the reaction [CYP17A1 protein results in increased metabolism of 17-alpha-Hydroxypregnenolone] (PMID 29100959)
- Venlafaxine Hydrochloride inhibits the reaction [[CYP17A1 protein results in increased metabolism of 17-alpha-Hydroxypregnenolone] which results in increased chemical synthesis of Dehydroepiandrosterone] (PMID 29100959)
- Venlafaxine Hydrochloride inhibits the reaction [CYP17A1 protein results in increased metabolism of 17-alpha-Hydroxyprogesterone] (PMID 29100959)
- Venlafaxine Hydrochloride inhibits the reaction [[CYP17A1 protein results in increased metabolism of 17-alpha-Hydroxyprogesterone] which results in increased chemical synthesis of Androstenedione] (PMID 29100959)
- CYP2C19 gene polymorphism affects the methylation of Venlafaxine Hydrochloride (PMID 10877013)
- CYP2C19 protein results in decreased methylation of Venlafaxine Hydrochloride (PMID 10877013)
- CYP2D6 gene mutant form affects the metabolism of Venlafaxine Hydrochloride (PMID 10774634, 18214456)
- CYP2D6 gene polymorphism affects the metabolism of Venlafaxine Hydrochloride (PMID 16958828)
- CYP2D6 gene polymorphism affects the methylation of Venlafaxine Hydrochloride (PMID 10877013, 10933885)
- CYP2D6 protein affects the susceptibility to Venlafaxine Hydrochloride (PMID 17803873)
- CYP2D6 protein results in decreased methylation of Venlafaxine Hydrochloride (PMID 10877013, 10933885)
- CYP2D6 protein results in increased metabolism of Venlafaxine Hydrochloride (PMID 10774634, 16044105, 16958828)
- SLC6A4 gene polymorphism affects the susceptibility to Venlafaxine Hydrochloride (PMID 17503984)

Effects on cell and tissue processes:
- [Venlafaxine Hydrochloride results in decreased activity of CYP17A1 protein] which results in increased negative regulation of lyase activity (PMID 29100959)
- [Venlafaxine Hydrochloride results in decreased activity of CYP17A1 protein] which results in increased negative regulation of monooxygenase activity (PMID 29100959)
- Venlafaxine Hydrochloride results in increased negative regulation of steroid hormone biosynthetic process, in Adrenal Cortex, Cell Line, Tumor (PMID 29100959)
- [Venlafaxine Hydrochloride results in increased negative regulation of steroid hormone biosynthetic process] which results in decreased abundance of 17-alpha-Hydroxyprogesterone, in Adrenal Cortex, Cell Line, Tumor (PMID 29100959)
- [Venlafaxine Hydrochloride results in increased negative regulation of steroid hormone biosynthetic process] which results in decreased abundance of Androstenedione, in Adrenal Cortex, Cell Line, Tumor (PMID 29100959)
- [Venlafaxine Hydrochloride results in increased negative regulation of steroid hormone biosynthetic process] which results in decreased abundance of Cortisone, in Adrenal Cortex, Cell Line, Tumor (PMID 29100959)
- [Venlafaxine Hydrochloride results in increased negative regulation of steroid hormone biosynthetic process] which results in decreased abundance of Cortodoxone, in Adrenal Cortex, Cell Line, Tumor (PMID 29100959)
- [Venlafaxine Hydrochloride results in increased negative regulation of steroid hormone biosynthetic process] which results in decreased abundance of Dehydroepiandrosterone, in Adrenal Cortex, Cell Line, Tumor (PMID 29100959)
- [Venlafaxine Hydrochloride results in increased negative regulation of steroid hormone biosynthetic process] which results in decreased abundance of Desoxycorticosterone, in Adrenal Cortex, Cell Line, Tumor (PMID 29100959)
- [Venlafaxine Hydrochloride results in increased negative regulation of steroid hormone biosynthetic process] which results in decreased abundance of Estradiol, in Adrenal Cortex, Cell Line, Tumor (PMID 29100959)
- [Venlafaxine Hydrochloride results in increased negative regulation of steroid hormone biosynthetic process] which results in decreased abundance of Estrone, in Adrenal Cortex, Cell Line, Tumor (PMID 29100959)
- [Venlafaxine Hydrochloride results in increased negative regulation of steroid hormone biosynthetic process] which results in decreased abundance of Hydrocortisone, in Adrenal Cortex, Cell Line, Tumor (PMID 29100959)
- [Venlafaxine Hydrochloride results in increased negative regulation of steroid hormone biosynthetic process] which results in decreased abundance of Testosterone, in Adrenal Cortex, Cell Line, Tumor (PMID 29100959)
- Venlafaxine Hydrochloride promotes the reaction [Colforsin results in increased positive regulation of gonadotropin secretion], in Placenta, Cell Line, Tumor (PMID 29679653)
- Venlafaxine Hydrochloride results in increased positive regulation of syncytium formation by plasma membrane fusion, in Trophoblasts, Cells, Cultured (PMID 29679653)
